1,25(OH)2-16-ene-23-yne-26,27-hexafluoro-19-nor-D3
Homo sapiens, Comparative Toxicogenomics Database, MeSH C408047

1,25(OH)2-16-ene-23-yne-26,27-hexafluoro-19-nor-D3 results in increased activity of protein mutant form:
- VDR (PMID 16059639)

Interactions in context:
- 1,25(OH)2-16-ene-23-yne-26,27-hexafluoro-19-nor-D3 promotes the reaction [VDR protein mutant form binds to MED1 protein] (PMID 16059639)
- 1,25(OH)2-16-ene-23-yne-26,27-hexafluoro-19-nor-D3 promotes the reaction [VDR protein mutant form binds to NCOA2 protein] (PMID 16059639)
